Regulon: RbsR regulon
Organism: Oceanobacillus iheyensis HTE831
Source: RegPrecise 3
Regulator type: Transcription factor
Regulation mode: repressor
Size: 6 genes in 1 operons
Method: comparative genomics reconstruction; positions are relative to the first gene's start codon
Biological process: Ribose utilization
Effector: Ribose
Regulator family: LacI
Regulator locus tag: OB2577
Regulog: RbsR - Bacillales

Regulated operons:
Operon rbsR-rbsK-rbsD-rbsA-rbsC-rbsB
  Site: ATCTGAAACCGGTTCCATAT at -42 (score 6)
  rbsR (OB2577): Transcriptional repressor of ribose utilization, LacI family
  rbsK (OB2576): Ribokinase (EC 2.7.1.15)
  rbsD (OB2575): D-ribose pyranase (D-ribose mutarotase) (EC 5.5.1.n1)
  rbsA (OB2574): Ribose ABC transport system, ATP-binding protein RbsA (TC 3.A.1.2.1)
  rbsC (OB2573): Ribose ABC transport system, permease protein RbsC (TC 3.A.1.2.1)
  rbsB (OB2572): Ribose ABC transport system, periplasmic ribose-binding protein RbsB (TC 3.A.1.2.1)
